Data on one enzyme class from the literature (BRENDA) (part 3 of 5)

Bour, S.; Prevot, D.; Guigne, C.; Stolen, C.; Jalkanen, S.; Valet, P.; Carpene, C. Semicarbazide-sensitive amine oxidase substrates fail to induce insulin-like effects in fat cells from AOC3 knockout mice (2007), J. Neural Transm., 114, 829-833.
Organisms: Mus musculus
Substrates and products: benzylamine + H2O + O2 -> benzaldehyde + NH3 + H2O2
Source tissue: adipocyte (major SSAO form expressed in mouse adipocytes is encoded by the AOC3 gene); adipocyte (the major SSAO form expressed in mouse adipocytes is encoded by the AOC3 gene); adipose tissue (SSAO activity is present in white adipose tissues of wild type but is absent in AOC3KO mice)

Nemcsik, J.; Szoekoe, E.; Soltesz, Z.; Fodor, E.; Toth, L.; Egresits, J.; Tabi, T.; Magyar, K.; Kiss, I. Alteration of serum semicarbazide-sensitive amine oxidase activity in chronic renal failure (2007), J. Neural Transm., 114, 841-843.
Organisms: Homo sapiens
Substrates and products: benzylamine + H2O + O2 -> benzaldehyde + NH3 + H2O2
Source tissue: blood serum (reduced enzyme activity is found in haemodialysed uremic patients before and after dialysis treatment, compared to controls. The activity is slightly lower in peritoneally dialysed, and normal in not dialysed patients. In haemodialysed patients SSAO activity is elevated compared to controls)

Soltesz, Z.; Tabi, T.; Halasz, A.S.; Palfi, M.; Kocsis, E.; Magyar, K.; Toth, M.; Szoekoe, E. Studies on the insulinomimetic effects of benzylamine, exogenous substrate of semicarbazide-sensitive amine oxidase enzyme in streptozotocin induced diabetic rats (2007), J. Neural Transm., 114, 851-855.
Organisms: Rattus norvegicus
Substrates and products: benzylamine + H2O + O2 -> benzaldehyde + NH3 + H2O2
Source tissue: blood serum (treatment with benzylamine + vanadate reduces the elevated serum SSAO activity, decreases the accumulation of advanced-glycation end products and increases the bioavailability of nitric oxide in diabetic animals, similarly to insulin)

Unzeta, M.; Sole, M.; Boada, M.; Hernandez, M. Semicarbazide-sensitive amine oxidase (SSAO) and its possible contribution to vascular damage in Alzheimers disease (2007), J. Neural Transm., 114, 857-862.
Organisms: Homo sapiens
Natural substrates and products: SSAO may contribute to the vascular damage associated to Alzheimers disease
Source tissue: blood plasma (semicarbazide-sensitive amine oxidase overexpression in cerebrovascular tissue of patients with Alzheimers disease cerebral amyloid angiopathy correlates with high SSAO activity in plasma of severe Alzheimers disease patients); cerebrovascular system (semicarbazide-sensitive amine oxidase is overexpressed in cerebrovascular tissue of patients with Alzheimers disease cerebral amyloid angiopathy. The enzyme colocalizes with beta-amyloid deposits)

Vidrio, H.; Medina, M. Hypotensive effect of hydroxylamine, an endogenous nitric oxide donor and SSAO inhibitor (2007), J. Neural Transm., 114, 863-865.
Organisms: Rattus norvegicus
Substrates and products: methylamine + H2O + O2 -> methanal + NH3 + H2O2
Inhibitors (-): hydroxylamine (elicits hypotension in the rat. This effect is due in part to its conversion to nitric oxide and in part to a hydralazine-like action involving SSAO inhibition)

Sibon, I.; Mercier, N.; Darret, D.; Lacolley, P.; Lamaziere, J.M. Association between semicarbazide-sensitive amine oxidase, a regulator of the glucose transporter, and elastic lamellae thinning during experimental cerebral aneurysm development: laboratory investigation (2008), J. Neurosurg., 108, 558-566.
Organisms: Rattus norvegicus
Substrates and products: benzylamine + H2O + O2 -> benzaldehyde + NH3 + H2O2

ORourke, A.M.; Wang, E.Y.; Miller, A.; Podar, E.M.; Scheyhing, K.; Huang, L.; Kessler, C.; Gao, H.; Ton-Nu, H.T.; Macdonald, M.T.; Jones, D.S.; Linnik, M.D. Anti-inflammatory effects of LJP 1586 [Z-3-fluoro-2-(4-methoxybenzyl)allylamine hydrochloride], an amine-based inhibitor of semicarbazide-sensitive amine oxidase activity (2008), J. Pharmacol. Exp. Ther., 324, 867-875.
Organisms: Homo sapiens, Mus musculus, Rattus norvegicus
Substrates and products: benzylamine + H2O + O2 -> benzaldehyde + NH3 + H2O2 [Mus musculus, Homo sapiens, Rattus norvegicus]
Inhibitors (-): (Z)-3-fluoro-2-(4-methoxybenzyl)allylamine hydrochloride (i.e. LJP 1586. Potent, specific, and orally available inhibitor of SSAO activity is an effective anti-inflammatory compound in vivo) [Homo sapiens, Mus musculus, Rattus norvegicus]
IC50: 0.000004 mM for (Z)-3-fluoro-2-(4-methoxybenzyl)allylamine hydrochloride [Mus musculus]; 0.000009 mM for (Z)-3-fluoro-2-(4-methoxybenzyl)allylamine hydrochloride [Rattus norvegicus]; 0.000027 mM for (Z)-3-fluoro-2-(4-methoxybenzyl)allylamine hydrochloride (enzyme from umbilical cord) [Homo sapiens]; 0.000043 mM for (Z)-3-fluoro-2-(4-methoxybenzyl)allylamine hydrochloride (lysates of human SSAO-expressing CHO cells) [Homo sapiens]
Source tissue: aorta [Mus musculus]; lung [Rattus norvegicus]; umbilical cord [Homo sapiens]

Takahashi, K.; Kakuta, I.; Sugimoto, H.; Obata, T.; Oreland, L.; Kinemuchi, H. Absence of tissue-bound semicarbazide-sensitive amine oxidase activity in carp tissues (2007), Life Sci., 80, 1094-1099.
Organisms: Cyprinus carpio
Organism: no activity in

Jiang, Z.J.; Richardson, J.S.; Yu, P.H. The contribution of cerebral vascular semicarbazide-sensitive amine oxidase to cerebral amyloid angiopathy in Alzheimers disease (2008), Neuropathol. Appl. Neurobiol., 34, 194-204.
Organisms: Homo sapiens
Source tissue: brain (cerebral vascular SSAO-catalysed deamination contributes to cerebral amyloid angiopathy in Alzheimers disease brains)

Carpene, C.; Iffiu-Soltesz, Z.; Bour, S.; Prevot, D.; Valet, P. Reduction of fat deposition by combined inhibition of monoamine oxidases and semicarbazide-sensitive amine oxidases in obese Zucker rats (2007), Pharmacol. Res., 56, 522-530.
Organisms: Rattus norvegicus
Substrates and products: benzylamine + H2O + O2 -> benzaldehyde + NH3 + H2O2; tyramine + H2O + O2 -> 4-hydroxyphenylethanal + NH3 + H2O2
Inhibitors (-): Semicarbazide (irreversible inhibitor. Pargyline + semicarbazide-induced reduction of fat deposition results from decreased food intake and from impaired MAO (EC 1.4.3.4) and SSAO-dependent lipogenic and antilipolytic actions of endogenous or alimentary amines)

Prevot, D.; Soltesz, Z.; Abello, V.; Wanecq, E.; Valet, P.; Unzeta, M.; Carpene, C. Prolonged treatment with aminoguanidine strongly inhibits adipocyte semicarbazide-sensitive amine oxidase and slightly reduces fat deposition in obese Zucker rats (2007), Pharmacol. Res., 56, 70-79.
Organisms: Rattus norvegicus
Substrates and products: benzylamine + H2O + O2 -> benzaldehyde + NH3 + H2O2
Inhibitors (-): aminoguanidine (strongly inhibits adipocyte semicarbazide-sensitive amine oxidase and slightly reduces fat deposition in obese Zucker rats. Aminoguanidine may be useful for treating obesity via its SSAO blocking properties)
Source tissue: adipocyte

Carpene, C.; Abello, V.; Iffiu-Soltesz, Z.; Mercier, N.; Feve, B.; Valet, P. Limitation of adipose tissue enlargement in rats chronically treated with semicarbazide-sensitive amine oxidase and monoamine oxidase inhibitors (2008), Pharmacol. Res., 57, 426-434.
Organisms: Rattus norvegicus
Substrates and products: tyramine + H2O + O2 -> 4-hydroxyphenylethanal + NH3 + H2O2
Inhibitors (-): Phenelzine; Semicarbazide
Source tissue: adipocyte (SSAO inhibition is not sufficient to impair fat deposition. However, combined monoamine oxidase (EC 1.4.3.4) inhibition and SSAO inhibition limits adiposity in non-obese as well as in obese rats)

Pirrat, P.; Smith, M.A.; Pearson, A.R.; McPherson, M.J.; Phillips, S.E. Structure of a xenon derivative of Escherichia coli copper amine oxidase: confirmation of the proposed oxygen-entry pathway (2008), Acta Crystallogr. Sect. F, 64, 1105-1109.
Organisms: Escherichia coli
Substrates and products: the catalytic reaction proceeds via two half-reactions; the aldehyde product is released at the end of the reductive half-reaction before reduction of molecular oxygen in the oxidative half-reaction. Mechanism of molecular oxygen entry into the buried active site of the copper amine oxidase, the N-terminal domain does not affect oxygen entry, overview. The protein-derived cofactor TPQ and the off-metal O2-binding site are located in the vicinity of a conserved active-site Met699
Cofactors: 2,4,5-trihydroxyphenylalaninequinone (i.e. TPQ cofactor)
Metals and ions: Cu2+ (type-2 copper centre, role in the catalytic mechanism, overview)
Subunits: Escherichia coli copper amine oxidase possesses an extra N-terminal domain that lies close to one entrance to the beta-sandwich in the structurally conserved beta-sandwich structure
Crystal structure: purified enzyme with xenon is used as a molecular oxygen binding-site probe, 8 mg/ml protein in 100 mM HEPES pH 7 and 1.2 M sodium citrate, vappour diffusion method, 18°C, 2 weeks, X-ray diffraction structure determination and analysis at 2.5 A resolution, modelling

Atkin, K.E.; Reiss, R.; Turner, N.J.; Brzozowski, A.M.; Grogan, G. Cloning, expression, purification, crystallization and preliminary X-ray diffraction analysis of variants of monoamine oxidase from Aspergillus niger (2008), Acta Crystallogr. Sect. F, 64, 182-185.
Organisms: Aspergillus niger
Substrates and products: MAO-N is an FAD-dependent enzyme that catalyses the conversion of terminal amines to their corresponding aldehyde
Cofactors: FAD (dependent on)
Inhibitors (-): rasagiline ethanedisulfonate (inhibits MAO-B); tacsimate
Variants: genetic variants of MAO-N produced by directed evolution possess altered substrate specificity, e.g. MAO-N-3 and MAO-N-5; N336S/M348K/I246M (genetic variant MOA-N-3 exhibits improved activity towards a range of amine substrates compared to the wild-type enzyme, including chiral secondary amines); N336S/M348K/I246M/T384N/D385S (genetic variant MOA-N-5 shows improved activity and enantioselectivity towards a broad range of tertiary amines compared to the wild-type enzyme)
Subunits: tetramer
Crystal structure: purified recombinant genetic variants MAO-N-3 and MAO-N-5, from 10% w/v PEG 3350, 0.2 M proline, 0.1 M HEPES, pH 7.5, or 10% w/v PEG 5000 MME, 5% v/v tacsimate, 0.1 M HEPES, pH 7.0, with no difference in diffraction quality between the crystals from the two conditions, X-ray diffraction structure determination and analysis at 2.45 A and 1.85 A resolution, respectively
Cloning: overexpression of His-tagged wild-type and mutants enzymes in Escherichia coli strain Rosetta2(DE3)
Purification: recombinant His-tagged wild-type and mutants enzymes from Escherichia coli strain Rosetta2(DE3), removal of the His tag

Langley, D.B.; Trambaiolo, D.M.; Duff, A.P.; Dooley, D.M.; Freeman, H.C.; Guss, J.M. Complexes of the copper-containing amine oxidase from Arthrobacter globiformis with the inhibitors benzylhydrazine and tranylcypromine (2008), Acta Crystallogr. Sect. F, 64, 577-583.
Organisms: Arthrobacter globiformis
Cofactors: 2,4,5-trihydroxyphenylalaninequinone (i.e. TPQ cofactor, the cofactor is spontaneously formed by post-translational modifications of active site amino-acid residues)
Metals and ions: copper (bound by three His ligands of the active-site)
Inhibitors (-): benzylhydrazine (forms adducts with the TPQ cofactor, binding structure, overview); tranylcypromine (forms adducts with the TPQ cofactor, also termed (1R,2S)-rel-2-phenylcyclopropanamine, is a mixture of (1R,2S)-2-phenylcyclopropanamine and (1S,2R)-2-phenylcyclopropanamine, binding structure, overview)
Crystal structure: purified recombinant C-terminal StrepII-tagged enzyme in complex with inhibitors benzylhydrazine or tranylcypromine, vapour diffusion in hanging drop method, mixing of protein solution containing about 10 mg/ml protein in 50 mM HEPES, pH 7.0, with well solution containing 1.6 M ammonium sulfate and 150 mM sodium citrate pH 7.0. CuSO4, in a twofold molar excess, 2 weeks. The crystals are then transferred to a sitting drop well solution containing 30% v/v glycerol and 2 mM benzylhydrazine dihydrochloride or 0.4 mM tranylcypromine for 30 min, X-ray diffraction structure determination and analysis at 1.65-1.86 A resolution

Nunes, S.F.; Figueiredo, I.V.; Soares, P.J.; Costa, N.E.; Lopes, M.C.; Caramona, M.M. Semicarbazide-sensitive amine oxidase activity and total nitrite and nitrate concentrations in serum: novel biochemical markers for type 2 diabetes? (2009), Acta Diabetol., 46, 135-140.
Organisms: Homo sapiens
Natural substrates and products: aminoacetone + H2O + O2 -> methylglyoxal + NH3 + H2O2; methylamine + H2O + O2 -> formaldehyde + NH3 + H2O2
Substrates and products: benzylamine + H2O + O2 -> benzaldehyde + NH3 + H2O2
Cofactors: 2,4,5-trihydroxyphenylalaninequinone (i.e. TPQ cofactor)
Metals and ions: copper (dependent on)
Function: physiological function (SSAO is also known as vascular adhesion protein-1 and acts as one of the adhesion molecules involved in lymphocytes trafficking. Increased serum SSAO/VAP-1 mediates tissue-selective lymphocyte adhesion and thus it may be involved in inflammatory liver cirrhosis and congestive heart failure)
Source tissue: adipocyte; eye; heart; kidney; liver; lung; pancreas; placenta; serum (significantly elevated serum SSAO activity in diabetic patients, overview); vascular smooth muscle cell
pH optimum: 7.4 (assay at)
Temperature optimum: 37 °C (assay at)

Bour, S.; Caspar-Bauguil, S.; Iffiu-Soltesz, Z.; Nibbelink, M.; Cousin, B.; Miiluniemi, M.; Salmi, M.; Stolen, C.; Jalkanen, S.; Casteilla, L.; Penicaud, L.; Valet, P.; Carpene, C. Semicarbazide-sensitive amine oxidase/vascular adhesion protein-1 deficiency reduces leukocyte infiltration into adipose tissue and favors fat deposition (2009), Am. J. Pathol., 174, 1075-1083.
Organisms: Mus musculus
Function: malfunction (enzyme deficiency reduces leukocyte infiltration into adipose tissue and favors fat deposition); physiological function (the enzyme is present on the endothelial cell surface where it is involved in leukocyte extravasation)
Expression: down-regulated (AOC3 knockout mice show white adipose tissue with lower CD45 mRNA levels and fewer CD45+ leukocytes and diminished infiltration by T cells, macrophages, natural killer, and natural killer T cells)
Localisation: membrane
Source tissue: adipocyte; endothelial cell; white adipose tissue
Variants: construction of AOC3-KO mice which show white adipose tissue with lower CD45 mRNA levels and fewer CD45+ leukocytes and diminished infiltration by T cells, macrophages, natural killer, and natural killer T cells, the phenotype is not rescued by human SSAO/VAP-1 expression on adipocytes under the control of aP2, overview

Kaitaniemi, S.; Elovaara, H.; Groen, K.; Kidron, H.; Liukkonen, J.; Salminen, T.; Salmi, M.; Jalkanen, S.; Elima, K. The unique substrate specificity of human AOC2, a semicarbazide-sensitive amine oxidase (2009), Cell. Mol. Life Sci., 66, 2743-2757.
Organisms: Homo sapiens
Natural substrates and products: 2-phenylethylamine + H2O + O2 -> beta-phenylethanal + NH3 + H2O2; benzylamine + H2O + O2 -> benzaldehyde + NH3 + H2O2; benzylamine + H2O + O2 -> benzaldehyde + NH3 + H2O2 (low activity); methylamine + H2O + O2 -> formaldehyde + NH3 + H2O2; semicarbazide-sensitive amine oxidases constitute a group of copper-dependent enzymes, which oxidatively deaminate primary endo- and exogenous amines; tryptamine + H2O + O2 -> (1H-indol-3-yl)acetaldehyde + NH3 + H2O2; tyramine + H2O + O2 -> 4-hydroxyphenylethanal + NH3 + H2O2
Substrates and products: methylamine + H2O + O2 <=> formaldehyde + NH3 + H2O2; AOC2 is an enzymatically active cell surface SSAO with distinct substrate specificity, the preferred in vitro substrates of AOC2 are 2-phenylethylamine, tryptamine and p-tyramine, cf. EC 1.4.3.4, instead of methylamine and benzylamine, the favored substrates of AOC3. Substrate docking, molecular modeling and comparison of AOC2 and AOC3, overview. No activity of AOC2 with methylamine, polyamine spermidine, or histamine; substrate docking, molecular modeling and comparison of AOC2 and AOC3, overview. No activity of AOC3 with polyamine spermidine or histamine; tryptamine + H2O + O2 -> (1H-indol-3-yl)acetaldehyde + NH3 + H2O2 (high activity); tyramine + H2O + O2 -> 4-hydroxyphenylethanal + NH3 + H2O2 (high activity)
Metals and ions: Co2+ (dependent on)
Inhibitors (-): 2-Phenylethylamine (substrate inhibition); benzylamine (substrate inhibition); hydroxylamine; Semicarbazide; tryptamine (substrate inhibition)
Ki: 0.032 mM for tryptamine (recombinant enzyme expressed in CHO cells); 0.08 mM for 2-Phenylethylamine (recombinant enzyme expressed in CHO cells); 0.089 mM for benzylamine (recombinant enzyme expressed in CHO cells)
KM: comparison of steady-state kinetics of enzyme expressed in CHO and HEK-293 EBNA cells, overview; 0.056 mM for tyramine (recombinant enzyme expressed in CHO cells); 0.077 mM for 2-Phenylethylamine (recombinant enzyme expressed in CHO cells); 0.167 mM for benzylamine (recombinant enzyme expressed in CHO cells); 0.178 mM for tyramine (recombinant enzyme expressed in CHO cells); 0.67 mM for methylamine (recombinant enzyme expressed in CHO cells); 1.7 mM for methylamine (recombinant enzyme expressed in CHO cells); 1.94 mM for 2-Phenylethylamine (recombinant enzyme expressed in CHO cells)
Localisation: cell surface; membrane
Source tissue: brain; cartilage; eye; heart; kidney; liver; lung; tissue expression pattern of AOC2, overview; ovary; pancreas; prostate gland; retina; skin; testis
Variants: M211V/Y394N/L469G (AOC3 mutant)
Subunits: AOC2 structure homology modelling, comparison with AOC3; AOC3 structure homology modelling, comparison with AOC2
Cloning: AOC2, cDNA library screening, DNA and amino acid sequence determination and analysis, transient expression of wild-type enzyme in HEK293, HEK293-EBNA or CHO cells; AOC3, cDNA library screening, transient expression of wild-type and mutant enzymes in HEK293, HEK293-EBNA or CHO cells

Peter, C.; Laliberte, J.; Beaudoin, J.; Labbe, S. Copper distributed by Atx1 is available to copper amine oxidase 1 in Schizosaccharomyces pombe (2008), Eukaryot. Cell, 7, 1781-1794.
Organisms: no activity in Saccharomyces cerevisiae, Schizosaccharomyces pombe, Schizosaccharomyces pombe FY435 / ATCC 87284
Natural substrates and products: ethylamine + H2O + O2 -> acetaldehyde + NH3 + H2O2 [Schizosaccharomyces pombe, Schizosaccharomyces pombe FY435 / ATCC 87284]
Substrates and products: three histidine residues within the C-terminal region of Cao1 that are necessary for amine oxidase activity [Schizosaccharomyces pombe, Schizosaccharomyces pombe FY435 / ATCC 87284]
Cofactors: 2,4,5-trihydroxyphenylalanine quinone (i.e. TPQ, covalently bound cofactor, one per monomer, generated by posttranslational modification of the first conserved tyrosine residue in the consensus sequence Asn-Tyr-(Glu/Asp)-Tyr) [Schizosaccharomyces pombe]
Metals and ions: Cu2+ (absolutely required for catalytic activity) [Schizosaccharomyces pombe]
Activators (+): Atx1-like protein (required for the synthesis of fully active Cao1) [Schizosaccharomyces pombe]; active Cao1 requires Ctr4/5-mediated copper transport and the transcription factor Cuf1 [Schizosaccharomyces pombe]
Function: physiological function (Cao1 may enable Schizosaccharomyces pombe cells to utilize primary amines as sources of nitrogen) [Schizosaccharomyces pombe]
Variants: H456A (site-directed mutagenesis, the active site residue mutant shows reduced activity compared to the wild-type enzyme) [Schizosaccharomyces pombe]; H458A (site-directed mutagenesis, the active site residue mutant shows reduced activity compared to the wild-type enzyme) [Schizosaccharomyces pombe]; H460A (site-directed mutagenesis, the active site residue mutant shows reduced activity compared to the wild-type enzyme) [Schizosaccharomyces pombe]; H621A (site-directed mutagenesis, the mutant shows unaltered activity compared to the wild-type enzyme) [Schizosaccharomyces pombe]; H627A (site-directed mutagenesis, the mutant shows unaltered activity compared to the wild-type enzyme) [Schizosaccharomyces pombe]
Subunits: dimer [Schizosaccharomyces pombe]
pH optimum: 7.4 (assay at) [Schizosaccharomyces pombe]
Temperature optimum: 37 °C (assay at) [Schizosaccharomyces pombe]
Cloning: genes cao1+ and cao2+, cDNA library screening, DNA and amino acid determination and analysis, both genes are expressed in wild-type cells, but only the expression of cao1+,not of cao2+, results in production of an active enzyme. Expression of cao1+ and cao2+ is copper-independent and is not regulated by Cuf1. Recombinant expression of GFP-tagged Cao1 in the cytosol, expression of wild-type and mutant enzymes in Saccharomyces cerevisiae [Schizosaccharomyces pombe]

Atkin, K.E.; Reiss, R.; Koehler, V.; Bailey, K.R.; Hart, S.; Turkenburg, J.P.; Turner, N.J.; Brzozowski, A.M.; Grogan, G. The structure of monoamine oxidase from Aspergillus niger provides a molecular context for improvements in activity obtained by directed evolution (2008), J. Mol. Biol., 384, 1218-1231.
Organisms: Aspergillus niger
Natural substrates and products: MAO-N is a flavoenzyme that catalyses the oxidative deamination of primary amines, substrate specificity, overview
Cofactors: FAD (flavoenzyme, a hydrophobic cavity extends from the protein surface to the active site, where a noncovalently bound FAD sits at the base of an aromatic cage, the sides of which are formed by Trp430 and Phe466, binding structure, overview)
Post-translational modification: flavoprotein
Variants: N336S/M348K/I246M (gain-of-function mutant MAO-N-D3, structure analysis, overview. Of the mutations that confer the ability to catalyse the oxidation of secondary amines in MAO-N-D3, Asn336Ser reduces steric bulk behind Trp430 of the aromatic cage and Ile246Met confers greater flexibility within the substrate binding site); N336S/M348K/I246M/T384N/D385S (gain-of-function mutant MAO-N-D5 is able to oxidise tertiary amines, structure analysis, overview. Of the mutations that confer the ability to catalyse the oxidation of secondary amines in MAO-N-D3, Asn336Ser reduces steric bulk behind Trp430 of the aromatic cage and Ile246Met confers greater flexibility within the substrate binding site. The two additional mutations, Thr384Asn and Asp385Ser, appear to influence the active-site environment remotely through changes in tertiary structure that perturb the side chain of Phe382, again altering the steric and electronic character of the active site near FAD)
Subunits: homotetramer (MAO-N exists as a homotetramer with a large channel at its centre)
Crystal structure: purified recombinant mutants MAO-N-D3 and MAO-N-D5, and truncated selenomethionine-labeled mutant MAO-N-D5, X-ray diffraction structure determination and analysis, multiple-wavelength anomalous diffraction and molecular replacement
Cloning: expression of wild-type and mutant enzymes, expression of selenomethionine-labeled truncated mutant MAO-N-D5 in Escherichia coli strain B834(DE3)
Purification: recombinant selenomethionine-labeled truncated mutant MAO-N-D5 from Escherichia coli strain B834(DE3) by nickel affinity chromatography

Iffiu-Soltesz, Z.; Prevot, D.; Carpene, C. Influence of prolonged fasting on monoamine oxidase and semicarbazide-sensitive amine oxidase activities in rat white adipose tissue (2009), J. Physiol. Biochem., 65, 11-23.
Organisms: Rattus norvegicus
Substrates and products: benzylamine + H2O + O2 -> benzaldehyde + NH3 + H2O2; tyramine + H2O + O2 -> 4-hydroxyphenylethanal + NH3 + H2O2
Activators (+): SSAO activity remains unchanged during starvation
Inhibitors (-): no inhibition by pargyline. SSAO activity remains unchanged during starvation; Semicarbazide
Localisation: cell surface (of adipocytes)
Source tissue: white adipose tissue (very high activity)

Vavilova, T.; Ostrovskaya, I.; Axenova, L.; Buneeva, O.; Medvedev, A. Monoamine oxidase and semicarbazide sensitive amine oxidase activities in normal and inflamed human dental pulp (2009), Med. Sci. Monit., 15, BR289-BR292.
Organisms: Homo sapiens
Natural substrates and products: phenylethyl amine + H2O + O2 -> phenylethanal + NH3 + H2O2
Inhibitors (-): Semicarbazide
Function: physiological function (SSAO is involved in oxidative stress and inflammation in the dental pulp, and is involved in reversible pulpitits)
Source tissue: dental pulp

Stevanato, R.; Cardillo, S.; Braga, M.; De Iuliis, A.; Battaglia, V.; Toninello, A.; Agostinelli, E.; Vianello, F. Preliminary kinetic characterization of a copper amine oxidase from rat liver mitochondria matrix (2011), Amino Acids, 40, 713-720.
Organisms: Rattus norvegicus
Substrates and products: docking of substrates to the enzyme, the enzyme shows electrostatic control of the docking process, overview. The active site contains two negatively charged amino acid residues which seem to interact with positively charged groups of the substrate molecules
Metals and ions: Cu2+ (dependent on)
KM: kinetic analysis at different ionic strength and pH, overview
Localisation: mitochondrion
Source tissue: liver
pH range: 5.6-10.2 (assay range)

Liang, G.; Choi-Sledeski, Y.M.; Poli, G.; Chen, X.; Shum, P.; Minnich, A.; Wang, Q.; Tsay, J.; Sides, K.; Cairns, J.; Stoklosa, G.; Nieduzak, T.; Zhao, Z.; Wang, J.; Vaz, R.J. A conformationally constrained inhibitor with an enhanced potency for beta-tryptase and stability against semicarbazide-sensitive amine oxidase (SSAO) (2010), Bioorg. Med. Chem. Lett., 20, 6721-6724.
Organisms: Homo sapiens
Natural substrates and products: the catalytic center is deeply buried within the enzyme and is accessible only through a narrow channel with a diameter of about 4.5 A. This channel is gated by the side chain of L469 which, along with the copper-TPQ coordination, controls the catalytic activity of SSAO. While specific interactions with residues lining the surface of the accessing channel are important for substrate specificity, the flexibility of substrates also plays an important role, molecular dynamics and induced docking studies, detailed overview
Substrates and products: methyl 1-(2-methoxyethyl)-3-(trifluoroacetyl)-1H-indole-4-carboxylate + H2O + O2 -> ?; no activity with dimethylamide substituted indole 3-((4-[5-(aminomethyl)-2-fluorophenyl]piperidin-1-yl)carbonyl)-1-(2-methoxyethyl)-N,N-dimethyl-1H-indole-4-carboxamide
Cofactors: trihydroxyphenylalanine quinone
Metals and ions: Cu2+ (active site bound, coordinated by three conserved histidine residues)
Inhibitors (-): Semicarbazide
Localisation: membrane
Subunits: dimer (human SSAO is a dimeric membrane protein with a short N-terminal cytoplasmic tail, a membrane-spanning domain, and an extracellular catalytic domain. The catalytic center is deeply buried within the enzyme and is accessible only through a narrow channel with a diameter of about 4.5 A, gated by the side chain of L469 which, along with the copper-TPQ coordination, controls the catalytic activity of SSAO, conformational changes, detailed overview)
Cloning: overexpression in CHO cells

Haider, N.; Hochholdinger, I.; Matyus, P.; Wobus, A. Synthesis of ortho-functionalized 4-aminomethylpyridazines as substrate-like semicarbazide-sensitive amine oxidase inhibitors (2010), Chem. Pharm. Bull., 58, 964-970.
Organisms: Homo sapiens
Metals and ions: Cu2+ (required)
Inhibitors (-): 4-(aminomethyl)-2-benzyl-5-(ethylamino)pyridazin-3(2H)-one (below 10% inhibition at 0.5 mM); 4-(aminomethyl)-2-methyl-5-(morpholin-4-yl)pyridazin-3(2H)-one (93% inhibition at 0.5 mM); 4-(aminomethyl)-2-methyl-5-(pyrrolidin-1-yl)pyridazin-3(2H)-one (below 10% inhibition at 0.5 mM); 4-(aminomethyl)-5-(ethylamino)-2-methylpyridazin-3(2H)-one (13% inhibition at 0.5 mM); 4-(aminomethyl)-N,N-diethylpyridazine-3,5-diamine (over 99% inhibition at 0.5 mM); 4-(aminomethyl)-N,N'-diethylpyridazine-3,5-diamine; 4-(aminomethyl)-N-butylpyridazin-3-amine (27% inhibition at 0.5 mM); 4-(aminomethyl)-N-ethylpyridazin-3-amine (29% inhibition at 0.5 mM); 4-(aminomethyl)-N-methylpyridazin-3-amine (47% inhibition at 0.5 mM); 4-(aminomethyl)-N-propylpyridazin-3-amine (44% inhibition at 0.5 mM); inhibitor synthesis and screening, overview; Semicarbazide
IC50: 0.03 mM for 4-(aminomethyl)-N,N'-diethylpyridazine-3,5-diamine (pH not specified in the publication, temperature not specified in the publication)
pH optimum: 7.4 (assay at)

Martelius, T.; Salmi, M.; Krogerus, L.; Loginov, R.; Schoultz, M.; Karikoski, M.; Miiluniemi, M.; Soots, A.; Hoeckerstedt, K.; Jalkanen, S.; Lautenschlager, I. Inhibition of semicarbazide-sensitive amine oxidases decreases lymphocyte infiltration in the early phases of rat liver allograft rejection (2009), Int. J. Immunopathol. Pharmacol., 21, 911-920.
Organisms: Rattus norvegicus
Substrates and products: benzylamine + H2O + O2 -> benzaldehyde + NH3 + H2O2
Metals and ions: Cu2+ (required)
Inhibitors (-): Semicarbazide
Function: physiological function (VAP-1 mediates lymphocyte adhesion to endothelia at sites of inflammation in vitro and in vivo. Inhibition of the SSAO activity of the enzyme by semicarbazid significantly decreases inflammatory cell infiltration in liver allografts, but does not influence the luminal expression of VAP-1 in the liver allografts)
Localisation: extracellular; membrane
Source tissue: endothelium; liver (luminal expression, immunohistochemic analysis, overview); serum
Subunits: dimer

Nurminen, E.M.; Pihlavisto, M.; Lazar, L.; Szakonyi, Z.; Pentikaeinen, U.; Fueloep, F.; Pentikaeinen, O.T. Synthesis, in vitro activity, and three-dimensional quantitative structure-activity relationship of novel hydrazine inhibitors of human vascular adhesion protein-1 (2010), J. Med. Chem., 53, 6301-6315.
Organisms: Homo sapiens
Natural substrates and products: VAP-1/SSAOs convert amines into aldehydes. SSAOs are distinct from the mammalian monoamine oxidases, MAOs, but their substrate specificities are partly overlapping
Substrates and products: benzylamine + H2O + O2 -> benzaldehyde + NH3 + H2O2
Metals and ions: Cu2+ (required)
Inhibitors (-): (1R,2S)-2-(1-methylhydrazino)-1-phenylbutan-1-ol; (1R,2S)-2-(1-methylhydrazino)-1-phenylpentan-1-ol; (1R,2S)-2-(1-methylhydrazino)-1-phenylpropan-1-ol; 1-(2,3-dihydrobenzo[b][1,4]dioxin-6-yl)-2-(1-methylhydrazino)-ethanol; 1-(2-(3-chlorophenyl)-2-methoxyethyl)-1-methylhydrazine; 1-(2-chlorophenyl)-2-(1-methylhydrazino)ethanol; 1-(2-phenylpropyl)hydrazine; 1-(3-methoxyphenyl)-2-(1-methylhydrazino)ethanol; 1-(4-chlorophenyl)-2-(1-methylhydrazino)ethanol; 1-(4-fluorophenyl)-2-(1-methylhydrazino)ethanol; 1-(4-methoxyphenyl)-2-(1-methylhydrazino)ethanol; 1-benzyl-1-methylhydrazine; 1-ethyl-1-(2-phenylethyl)hydrazine; 1-ethyl-1-[2-(3,4,5-trimethoxyphenyl)ethyl]hydrazine; 1-ethyl-1-[2-(4-methoxyphenyl)ethyl]hydrazine; 1-isobutyl-1-(2-phenylethyl)hydrazine; 1-isobutyl-1-[2-(4-methoxyphenyl)ethyl]hydrazine; 1-methyl-1-(2-phenylethyl)hydrazine; 1-methyl-1-(2-phenylpropyl)hydrazine; 1-methyl-1-(3-phenylpropyl)hydrazine; 1-[2-(2,3,4-trimethoxyphenyl)ethyl]-1-methylhydrazine; 1-[2-(2,5-dimethoxyphenyl)ethyl]-1-methylhydrazine; 1-[2-(2-chlorophenyl)ethyl]-1-methylhydrazine; 1-[2-(2-fluorophenyl)ethyl]-1-methylhydrazine; 1-[2-(2-methoxyphenyl)ethyl]-1-methylhydrazine; 1-[2-(3,4,5-trimethoxyphenyl)ethyl]-1-methylhydrazine; 1-[2-(3,4-dimethoxyphenyl)ethyl]-1-methylhydrazine; 1-[2-(3-chlorophenyl)ethyl]-1-methylhydrazine; 1-[2-(3-fluorophenyl)-2-methoxyethyl]-1-methylhydrazine; 1-[2-(3-methoxyphenyl)ethyl]-1-methylhydrazine; 1-[2-(4-chlorophenyl)-2-methoxyethyl]-1-methylhydrazine; 1-[2-(4-chlorophenyl)ethyl]-1-methylhydrazine; 1-[2-(4-fluorophenyl)-2-methoxyethyl]-1-methylhydrazine; 1-[2-(4-fluorophenyl)ethyl]-1-methylhydrazine; 1-[2-(4-methoxyphenyl)ethyl]-1-methylhydrazine; 1-[2-benzyloxy-2-(4-methoxyphenyl)ethyl]-1-methylhydrazine; 1-[2-methoxy-1-(3-tolyl)ethyl]-1-methylhydrazine; 1-[2-methoxy-1-(4-methoxyphenyl)ethyl]-1-methylhydrazine; 1-[2-methoxy-2-(1-naphthyl)ethyl]-1-methylhydrazine; 1-[2-methoxy-2-(2,3,4-trimethoxyphenyl)ethyl]-1-methylhydrazine; 1-[2-methoxy-2-(2-naphthyl)ethyl]-1-methylhydrazine; 1-[2-methoxy-2-(3-methoxyphenyl)ethyl]-1-methylhydrazine; 2,2-dimethyl-2-(1-methylhydrazino)-1-phenylethanol; 2-(1-isobutylhydrazino)-1-phenylethanol; 2-(1-methylhydrazino)-1-(2,3,4-trimethoxyphenyl)ethanol; 2-(1-methylhydrazino)-1-(2-naphthyl)ethanol; 2-(1-methylhydrazino)-1-phenylethanol; 2-(4-methoxyphenyl)-1-(1-methylhydrazino)-2-propanol; 2-hydrazino-1-(3-methoxyphenyl)ethanol; 2-hydrazino-1-(4-methoxyphenyl)ethanol; 2-hydrazino-1-phenylethanol; synthesis and in vitro activities of a series of VAP-1 selective inhibitors, molecular dynamics simulations and docking studies, pIC50 values, overview. Movements of Met211, Ser496, and especially Leu469 can enlarge the ligand-binding pocket, allowing larger ligands than those seen in the crystal structures to bind. Three-dimensional quantitative structure-activity relationship models for VAP-1 in comparison to MAOs, overview; Phenelzine; Semicarbazide
pH optimum: 7.6 (assay at)
Temperature optimum: 37 °C (assay at)
Cloning: expression in CHO cells
Application: medicine (VAP-1 might be a target for anti-inflammatory drug therapy because of its role in leukocyte adhesion to endothelium)

Enzyme: EC 1.4.3.21: primary-amine oxidase.
Bour 2007, Names used: AOC3; AOC3 (the major SSAO form expressed in mouse adipocytes is encoded by the AOC3 gene); semicarbazide-sensitive amine oxidase; SSAO; vascular adhesion protein-1
Nemcsik 2007, Names used: semicarbazide-sensitive amine oxidase; SSAO
Soltesz 2007, Names used: semicarbazide-sensitive amine oxidase/vascular adhesion protein-1; SSAO
Unzeta 2007, Names used: semicarbazide-sensitive amine oxidase; SSAO
Sibon 2008, Protein: cerebral hemodynamic modifications induce decreases in SSAO activity resulting in cell dedifferentiation and inducing dysregulation of glucose transport
Sibon 2008, Names used: semicarbazide-sensitive amine oxidase; SSAO
ORourke 2008, Names used: SSAO [Mus musculus, Homo sapiens, Rattus norvegicus]
Jiang 2008, Names used: semicarbazide-sensitive amine oxidase; SSAO
Carpene 2007, Names used: SSAO
Prevot 2007, Names used: semicarbazide-sensitive amine oxidase; SSAO
Carpene 2008, Names used: semicarbazide-sensitive amine oxidase; SSAO
Pirrat 2008, Protein: tynA (P46883)
Pirrat 2008, Names used: Copper amine oxidase
Atkin 2008a, Names used: MAO-N
Langley 2008b, Protein: P46881
Langley 2008b, Names used: copper-containing amine oxidase; quinone-containing copper amine oxidase; TPQ-containing CuAO
Nunes 2009, Names used: semicarbazide-sensitive amine oxidase; SSAO; VAP-1; vascular adhesion protein-1
Bour 2009, Protein: female and male C57BL/6 mice, gene AOC3
Bour 2009, Names used: semicarbazide-sensitive amine oxidase; SSAO; SSAO/VAP-1; VAP-1; vascular adhesion protein-1
Kaitaniemi 2009, Protein: AOC2 (O75106), AOC3 (Q16853) (AOC2 (O75106): AOC2; AOC3 (Q16853): AOC3)
Kaitaniemi 2009, Names used: amine oxidase, copper containing; AOC2; AOC3; RAO; semicarbazide-sensitive amine oxidase; SSAO; VAP-1; vascular adhesion protein-1
Peter 2008, Protein: gene cao1+ [Schizosaccharomyces pombe, Schizosaccharomyces pombe FY435 / ATCC 87284]
Peter 2008, Names used: CAO [Schizosaccharomyces pombe]; Copper amine oxidase [Schizosaccharomyces pombe]; copper amine oxidase 1 [Schizosaccharomyces pombe]
Atkin 2008b, Names used: MAO-N
Iffiu-Soltesz 2009, Protein: male Wistar rats
Iffiu-Soltesz 2009, Names used: semicarbazide-sensitive amine oxidase; SSAO; SSAO/VAP-1; vascular adhesion protein-1
Vavilova 2009, Names used: semicarbazide-sensitive amine oxidase; SSAO
Stevanato 2011, Names used: copper-dependent amine oxidase
Liang 2010, Names used: semicarbazide-sensitive amine oxidase; SSAO
Haider 2010, Names used: semicarbazide-sensitive amine oxidase; SSAO; VAP-1; vascular adhesion protein 1
Martelius 2009, Names used: semicarbazide-sensitive amine oxidase; SSAO; VAP-1; vascular adhesion protein 1
Nurminen 2010, Protein: AOC3 (Q16853)
Nurminen 2010, Names used: VAP-1 belongs to the semicarbazide-sensitive amine oxidases, SSAOs; semicarbazide-sensitive amine oxidase; SSAO; VAP-1; vascular adhesion protein-1